Lrat (MGI:MGI:1891259)
Organism: Mus musculus
Type: Gene Ontology causal activity model

Annotated activities:
- Lrat has acyltransferase activity, transferring groups other than amino-acyl groups [direct assay: PMID 11108736]
- Lrat acts causally upstream of or within retinol metabolic process [genetic interaction, mutant phenotype: PMID 18093970]
- Lrat acts causally upstream of or within vitamin A metabolic process [direct assay: PMID 11108736]
- Lrat acts causally upstream of or within response to bacterium [expression pattern: PMID 23012479]
- Lrat acts causally upstream of or within 1,2-diacyl-sn-glycero-3-phosphocholine metabolic process [author statement supported by traceable reference: PMID 11108736]
- Lrat acts causally upstream of or within positive regulation of lipid transport (primary input retinol) [genetic interaction: PMID 23105095]
- Lrat acts causally upstream of or within cellular response to leukemia inhibitory factor [expression pattern: PMID 20439489]
- Lrat acts causally upstream of or within embryo development [genetic interaction: PMID 18093970]